Pathway figure: The Atm-Aim2 axis in neuroinflammation and neurodegeneration
Paper: Type I interferon (IFN)-inducible Absent in Melanoma 2 proteins in neuroinflammation: implications for Alzheimer’s disease. Divaker Choubey. J Neuroinflammation. 2019;16:236. PMC6880379, F3
Possible Homo sapiens genes, matched automatically to the figure's text: AIM2, IL1B, ATM

Caption: The Atm-Aim2 axis in neuroinflammation and neurodegeneration. A knockdown of the AIM2 protein expression in human normal lung fibroblasts or a deficiency of the Aim2 gene in the murine bone marrow-derived macrophages activated ATM protein kinase (a member of the PI-3-kinase/DNA-PK family, which can bind to Aim2 protein), thus suggesting a role for the Aim/AIM2 protein in inhibition of the ATM protein kinase activity. A dysfunction of ATM protein kinase in microglia accumulated DNA fragments in the cytoplasm, resulting in activation of the ISD pathway and T1 IFN response (the accumulation of cytosolic DNA did not result in activation of an inflammasome and pyroptosis). The T1 IFN response, which upregulates the expression of Aim2 protein, is predicted to “prime” microglia for activation of the Aim2/AIM2 inflammasome upon sensing higher levels of cytosolic DNA (due to TBI, pyroptosis, or infections), resulting in AD-related neuroinflammation, neurotoxicity, and neurodegeneration
